Glycan: (Gal)4 (GalNAc)1 (GlcNAc)3 (LFuc)3 (Neu5Ac)1
KEGG glycan G00235

[Properties]
* Mass: 2209.1
* Composition: (Gal)4 (GalNAc)1 (GlcNAc)3 (LFuc)3 (Neu5Ac)1

[Classification]
* Glycan epitopes [br08111.html]

[Cross-references]
* GlyTouCan: G55638XL
* JCGGDB: JCGG-STR007961

[References]
* Wilkins PP et al. Structures of the O-glycans on P-selectin glycoprotein ligand-1 from HL-60 cells. J Biol Chem 271:18732-42 (1996) PMID:8702529
